Inhibition of Funny current (If)
Key event 2290, AOP-Wiki

Level of organisation: Molecular
Downstream events: Slowed Heart Rate

Part of:
- Inhibition of Funny current (If) leading to Arrhythmias (AOP 560, as molecular initiating event)